Nitrogen Metabolism in Saccharomyces cerevisiae
Subsystem of Herrgård2008_MetabolicNetwork_Yeast (BioModels MODEL0072364382), a genome-scale metabolic model of Saccharomyces cerevisiae. It holds 5 reactions.

- 2 H2O + Indole-3-acetonitrile <=> Indole-3-acetate + Ammonium in the cytoplasm. nitrilase, no gene assigned.
- 2 H2O + Indole-3-acetonitrile <=> Indole-3-acetate + Ammonium in the cytoplasm. nitrilase, no gene assigned.
- 2 H2O + Indole-3-acetonitrile <=> Indole-3-acetate + Ammonium in the cytoplasm. nitrilase, no gene assigned.
- ATP + Bicarbonate + Urea <=> ADP + Allophanate + H+ + Phosphate in the cytoplasm. urea carboxylase (EC 6.3.4.6), no gene assigned.
- Allophanate + 3 H+ + H2O <=> 2 CO2 + 2 Ammonium in the cytoplasm. allophanate hydrolase (EC 6.3.4.6), no gene assigned.